mapk group drome
Drosophila melanogaster, Phospho.ELM

Substrates and sites (2):
- aop (anterior open): S127 SHMMQWHLPNSPVTPTSRYPL; PMID 11357138
- Hsf (Heat shock factor): S378 PDSHVQEVPNSPPYYEEQNVL; PMID 19129218
